# MRPL23
Organism: Homo sapiens
Identifier: Q16540
Protein name: Large ribosomal subunit protein uL23m

Regulation collected from pathway and interaction resources:
MYC (Myc proto-oncogene protein) activates MRPL23 [SPIKE; PMID 17093053]
HIF1A (Hypoxia-inducible factor 1-alpha) regulates transcription of MRPL23 [HTRIdb; PMID 19828020]

Intercellular roles and location: intracellular